# Scd2, stearoyl-Coenzyme A desaturase 2 (Mus musculus)

Lipid-related gene in the LIPID MAPS Proteome Database (LMP002390). Gene ID 20250. UniProt P13011.

Synonyms: Scd-2; swty
Alternate names: acyl-CoA desaturase 2; delta-9 desaturase 2; delta(9)-desaturase 2; fatty acid desaturase 2; stearoyl-CoA desaturase 2; Acyl-CoA desaturase 2 (Stearoyl-CoA desaturase 2) (Fatty acid desaturase 2) (Delta(9)-desaturase 2)
Map Location: 19 C3 19 37.98 cM
EC Number: 1.14.19.1
Catalytic Activity: Stearoyl-CoA + 2 ferrocytochrome b5 + O(2) + 2 H(+) = oleoyl-CoA + 2 ferricytochrome b5 + 2 H(2)O.
Cofactor: Name=Fe cation; Xref=ChEBI:CHEBI:24875;
Function: Terminal component of the liver microsomal stearyl-CoA desaturase system, that utilizes O(2) and electrons from reduced cytochrome b5 to catalyze the insertion of a double bond into a spectrum of fatty acyl-CoA substrates including palmitoyl-CoA and stearoyl-CoA.
Similarity: Belongs to the fatty acid desaturase family. {ECO:0000305}.
Subcellular Location: Endoplasmic reticulum membrane {ECO:0000305}; Multi-pass membrane protein {ECO:0000305}.
KEGG pathways: AMPK signaling pathway; Biosynthesis of unsaturated fatty acids; PPAR signaling pathway
GO function: iron ion binding (IEA); stearoyl-CoA 9-desaturase activity (IEA)
GO process: fatty acid biosynthetic process (IEA)
GO component: endoplasmic reticulum (IDA); integral component of membrane (IEA)
Domains: Fatty acid desaturase, type 1; Fatty acid desaturase, type 1, C-terminal; Fatty acid desaturase, type 1, core